Reactions and enzymes of one metabolic pathway
- dTDP-glucose 4,6-dehydratase (EC 4.2.1.46) [Escherichia coli K-12 rfbB, rffG; Bacillus subtilis subsp. subtilis str. 168 rfbB]; UDP-glucose 4,6-dehydratase (EC 4.2.1.76) [Homo sapiens TGDS; Mus musculus Tgds; Arabidopsis thaliana RHM1, RHM2, RHM3]: UDP-alpha-D-glucose = UDP-4-dehydro-6-deoxy-alpha-D-glucose + H2O
   note: natural substrates
   ids: KEGG R00293; MetaCyc UDP-GLUCOSE-46-DEHYDRATASE-RXN; BRENDA BR453
-  (EC 5.1.3); dTDP-4-dehydrorhamnose 3,5-epimerase (EC 5.1.3.13) [Escherichia coli K-12 rfbC; Arabidopsis thaliana NRS/ER]: UDP-4-dehydro-6-deoxy-D-glucose = UDP-4-dehydro-6-deoxy-L-mannose
   note: natural substrates
   ids: MetaCyc RXN-18332; BRENDA BS417738
-  (EC 1.1.1): UDP-beta-L-rhamnose + NADP+ = UDP-4-dehydro-beta-L-rhamnose + NADPH + H+
   note: natural substrates
   ids: MetaCyc RXN-10740
Gene names in square brackets are Swiss-Prot proteins with that EC number.

Pathway: UDP-beta-L-rhamnose biosynthesis (MetaCyc pathway; reactions matched in BKMS-react)